SynGO synapse annotation of Actr3
Organism: Rattus norvegicus
Type: Gene Ontology causal activity model
Rationale: Fig.6: "The Arp2/3 complex regulates the formation of dendritic spines and synapses in hippocampal neurons" - Literal: "Higher magnification images showed that Arp3 puncta were in close apposition to SV2 clusters and completely merged with PSD-95 puncta, indicating that Arp3, like N-WASP, is enriched on the postsynaptic side of excitatory synapses (Fig. 6A).". Experimental description: Cell Culture and Transfection-Hippocampal low density cultures were prepared as described previously (18). Reference 18 is entitled: Rat Hippocampal Neurons in Low-density Culture (Banker, G., and Goslin, K., eds) pp. 339-370, MIT Press, Cambridge, MA
Gene products: Actr3

Annotated activities:
1. activity of Actr3 [cell-based assay, over expression analysis, wide-field fluorescence microscopy: PMID 18430734]
   occurs in: postsynapse (part of glutamatergic synapse (part of hippocampal formation)) [PMID 18430734]